norverapamil
organism not stated, Comparative Toxicogenomics Database, MeSH C016904

Interactions in context:
- CYP3A4 protein affects the chemical synthesis of norverapamil (PMID 15905061)
